Ubiquinone biosynthesis in Coccidioides immitis (strain RS) (Valley fever fungus)

Class: Cofactor biosynthesis

Member: Ubiquinone biosynthesis protein COQ4, mitochondrial, gene COQ4, UniProt Q1EAH9, EC 4.1.1.130
  a 4-hydroxy-3-methoxy-5-(all-trans-polyprenyl)benzoate + H(+) = a 2-methoxy-6-(all-trans-polyprenyl)phenol + CO2 [RHEA:81179]
  Cofactors: Zn(2+)
  Location: Mitochondrion inner membrane; Peripheral membrane protein; Matrix side
  Evidence for the pathway: by sequence model
